UDP-N-acetylmuramoyl-L-alanyl-D-glutamate--2,6-diaminopimelate ligase (murE, PA4417); also called Meso-A2pm-adding enzyme, Meso-diaminopimelate-adding enzyme, UDP-MurNAc-L-Ala-D-Glu:meso-diaminopimelate ligase, UDP-MurNAc-tripeptide synthetase, UDP-N-acetylmuramyl-tripeptide synthetase

Organism: Pseudomonas aeruginosa PAO1
Location: Cytoplasm (Probable)
General function: Involved in ATP binding
Specific function: Catalyzes the addition of meso-diaminopimelic acid to the nucleotide precursor UDP-N-acetylmuramoyl-L-alanyl-D-glutamate (UMAG) in the biosynthesis of bacterial cell-wall peptidoglycan. Is also able to use many meso-diaminopimelate analogs as substrates, although much less efficiently, but not L-lysine

Metabolites:
Adenosine triphosphate; ADP; Diaminopimelic acid; Hydrogen ion; Inorganic phosphate; Meso-2,6-Diaminoheptanedioate; Phosphate; UDP-N-Acetylmuramoyl-L-alanyl-D-gamma-glutamyl-meso-2,6-diaminopimelate; UDP-N-Acetylmuramoyl-L-alanyl-D-glutamate; UDP-N-Acetylmuramoyl-L-alanyl-D-glutamyl-meso-2,6-diaminoheptanedioate

Gene Ontology:
Component: cell part; cytoplasm; intracellular part
Function: acid-amino acid ligase activity; adenyl nucleotide binding; adenyl ribonucleotide binding; ATP binding; binding; catalytic activity; ligase activity; ligase activity, forming carbon-nitrogen bonds; nucleoside binding; purine nucleoside binding
Process: aminoglycan metabolic process; biological regulation; biosynthetic process; carbohydrate metabolic process; cell division; cell wall biogenesis; cell wall organization or biogenesis; cellular cell wall organization or biogenesis; cellular component organization or biogenesis; cellular process; glycosaminoglycan metabolic process; metabolic process; peptidoglycan biosynthetic process; peptidoglycan metabolic process; peptidoglycan-based cell wall biogenesis; polysaccharide metabolic process; primary metabolic process; regulation of biological quality; regulation of cell shape